Regulon: csoR regulon
Organism: Mycobacterium tuberculosis H37Rv
Source: Abasy Atlas
Regulator gene: copper-sensing transcriptional repressor CsoR

Activated targets (1):
- csoR, copper-sensing transcriptional repressor CsoR: weak evidence

Repressed targets (7):
- Rv1191, hypothetical protein: weak evidence
- Rv2507, proline-rich membrane protein: weak evidence
- pknF, serine/threonine-protein kinase PknF: weak evidence
- nuoE, NADH-quinone oxidoreductase subunit E: weak evidence
- nuoF, NADH-quinone oxidoreductase subunit F: weak evidence
- gltA2, citrate synthase 1: weak evidence
- Rv0225, hypothetical protein: weak evidence

Targets with no stated sign (243):
- Rv2929, hypothetical protein: weak evidence
- murC, UDP-N-acetylmuramate--alanine ligase: weak evidence
- rsmG, rRNA small subunit methyltransferase G: weak evidence
- Rv3394c, hypothetical protein: weak evidence
- Rv0034, hypothetical protein: weak evidence
- mce4D, Mce family protein Mce4D: weak evidence
- Rv2598, hypothetical protein: weak evidence
- Rv1841c, hypothetical protein: weak evidence
- Rv0830, S-adenosylmethionine-dependent methyltransferase: weak evidence
- emrB, multidrug resistance protein EmrB: weak evidence
- Rv2922A, acylphosphatase: weak evidence
- Rv1116A: weak evidence
- Rv3225c, GCN5-like N-acetyltransferase: weak evidence
- Rv0552, hypothetical protein: weak evidence
- Rv3438, hypothetical protein: weak evidence
- Rv0730, GCN5-like N-acetyltransferase: weak evidence
- pntAa, NAD(P) transhydrogenase subunit alpha PntAa: weak evidence
- Rv0877, hypothetical protein: weak evidence
- Rv2054, hypothetical protein: weak evidence
- clpS, ATP-dependent Clp protease adapter protein ClpS: weak evidence
- Rv2844, alanine-rich protein: weak evidence
- Rv3079c, hypothetical protein: weak evidence
- ctpG, cation transporter ATPase G: weak evidence
- Rv3740c, diacyglycerol O-acyltransferase: weak evidence
- mce3F, Mce family protein Mce3F: weak evidence
- Rv1404, transcriptional regulator: weak evidence
- eccA2, ESX-2 secretion system protein EccA: weak evidence
- mce3B, Mce family protein Mce3B: weak evidence
- PE_PGRS10, PE-PGRS family protein PE_PGRS10: weak evidence
- rsmI, rRNA small subunit methyltransferase I: weak evidence
- metC, O-acetylhomoserine sulfhydrylase: weak evidence
- PE_PGRS18, PE-PGRS family protein PE_PGRS18: weak evidence
- Rv2160c, pseudo: weak evidence
- Rv0842, integral membrane protein: weak evidence
- Rv0713, transmembrane protein: weak evidence
- pknE, serine/threonine-protein kinase PknE: weak evidence
- Rv0836c, hypothetical protein: weak evidence
- hemN, oxygen-independent coproporphyrinogen III oxidase: weak evidence
- Rv3228, hypothetical protein: weak evidence
- Rv1726, oxidoreductase: weak evidence
- Rv3660c, hypothetical protein: weak evidence
- Rv0380c, RNA methyltransferase: weak evidence
- grpE, protein GrpE: weak evidence
- pncB1, nicotinic acid phosphoribosyltransferase PncB1: weak evidence
- Rv0774c, hypothetical protein: weak evidence
- nuoA, NADH-quinone oxidoreductase subunit A: weak evidence
- Rv0448c, hypothetical protein: weak evidence
- Rv0876c, transmembrane protein: weak evidence
- ftsQ, cell division protein FtsQ: weak evidence
- Rv2100, hypothetical protein: weak evidence
- Rv2102, hypothetical protein: weak evidence
- nuoN, NADH-quinone oxidoreductase subunit N: weak evidence
- embB, arabinosyltransferase B: weak evidence
- kasB, 3-oxoacyl-ACP synthase 2: weak evidence
- Rv2705c, hypothetical protein: weak evidence
- cysM, O-phosphoserine sulfhydrylase: weak evidence
- ppe20, PPE family protein PPE20: weak evidence
- fadE6, acyl-CoA dehydrogenase FadE6: weak evidence
- Rv0600c, two component sensor kinase HK1: weak evidence
- PE_PGRS62, PE-PGRS family protein PE_PGRS62: weak evidence
- Rv1739c, sulfate ABC transporter permease: weak evidence
- Rv3778c, aminotransferase: weak evidence
- hisN, histidinol-phosphatase: weak evidence
- Rv1899c, lipoprotein LppD: weak evidence
- celA2a: weak evidence
- Rv2556c, hypothetical protein: weak evidence
- rplN, 50S ribosomal protein L14: weak evidence
- aroB, 3-dehydroquinate synthase: weak evidence
- cobG, precorrin-3B synthase: weak evidence
- rplJ, 50S ribosomal protein L10: weak evidence
- Rv2197c, transmembrane protein: weak evidence
- Rv0822c, hypothetical protein: weak evidence
- Rv0326, hypothetical protein: weak evidence
- Rv1898, hypothetical protein: weak evidence
- Rv3798, insertion sequence element IS1557 transposase: weak evidence
- vapC14, ribonuclease VapC14: weak evidence
- Rv3122, hypothetical protein: weak evidence
- espC, ESX-1 secretion-associated protein EspC: weak evidence
- espD, ESX-1 secretion-associated protein EspD: weak evidence
- Rv1724c, hypothetical protein: weak evidence
- lipQ, carboxylesterase LipQ: weak evidence
- Rv1167c, transcriptional regulator: weak evidence
- thyX, thymidylate synthase ThyX: weak evidence
- eccC3, ESX-3 secretion system protein EccC3: weak evidence
- eccC2, ESX-2 type VII secretion system protein EccC: weak evidence
- bfr, bacterioferritin BfrA: weak evidence
- Rv0615, integral membrane protein: weak evidence
- folK, 2-amino-4-hydroxy-6- hydroxymethyldihydropteridinepyrophosphokinase: weak evidence
- nuoG, NADH-quinone oxidoreductase subunit G: weak evidence
- inhA, NADH-dependent enoyl-[ACP] reductase: weak evidence
- gmk, guanylate kinase: weak evidence
- Rv3224B: weak evidence
- mobA, molybdenum cofactor guanylyltransferase: weak evidence
- fadD8, fatty-acid--CoA ligase FadD8: weak evidence
- nuoD, NADH-quinone oxidoreductase subunit D: weak evidence
- ppe17, PPE family protein PPE17: weak evidence
- Rv3769, hypothetical protein: weak evidence
- cysA, sulfate ABC transporter ATP-binding protein CysA: weak evidence
- Rv1050, oxidoreductase: weak evidence
- manA, mannose-6-phosphate isomerase: weak evidence
- Rv3337, pseudo: weak evidence
- rpfA, resuscitation-promoting factor RpfA: weak evidence
- Rv3338: weak evidence
- cysW, sulfate ABC transporter permease CysW: weak evidence
- Rv0295c, hypothetical protein: weak evidence
- pstB2, phosphate ABC transporter ATP-binding protein PstB: weak evidence
- hspR, heat shock protein transcriptional repressor HspR: weak evidence
- Rv0514, transmembrane protein: weak evidence
- mazF3, mRNA interferase MazF3: weak evidence
- Rv3815c, acyltransferase: weak evidence
- Rv2146c, transmembrane protein: weak evidence
- Rv1104: weak evidence
- argJ, bifunctional glutamate N-acetyltransferase/amino-acid acetyltransferase: weak evidence
- Rv1455, hypothetical protein: weak evidence
- Rv3046c, hypothetical protein: weak evidence
- Rv1747, ABC transporter ATP-binding protein/permease: weak evidence
- fadE35, acyl-CoA dehydrogenase FadE35: weak evidence
- fmt, methionyl-tRNA formyltransferase: weak evidence
- rimJ, ribosomal-protein-alanine acetyltransferase RimJ: weak evidence
- lprN, Mce family lipoprotein LprN: weak evidence
- pmt, dolichyl-phosphate-mannose--protein mannosyltransferase: weak evidence
- rpsD, 30S ribosomal protein S4: weak evidence
- Rv3777, oxidoreductase: weak evidence
- ppe23, PPE family protein PPE23: weak evidence
- Rv3779, transmembrane protein: weak evidence
- Rv2551c, hypothetical protein: weak evidence
- Rv1457c, antibiotic ABC transporter permease: weak evidence
- Rv0519c, membrane protein: weak evidence
- Rv2843, transmembrane alanine-rich protein: weak evidence
- Rv0574c, hypothetical protein: weak evidence
- vapC34, ribonuclease VapC34: weak evidence
- rpe, ribulose-phosphate 3-epimerase: weak evidence
- Rv1632c, hypothetical protein: weak evidence
- Rv3273, transmembrane carbonic anhydrase: weak evidence
- mshB, 1D-myo-inositol 2-acetamido-2-deoxy-alpha-D-glucopyranoside deacetylase: weak evidence
- Rv0811c, hypothetical protein: weak evidence
- ponA1, bifunctional penicillin-insensitive transglycosylase/penicillin-sensitive transpeptidase: weak evidence
- ppiB, peptidyl-prolyl cis-trans isomerase B: weak evidence
- Rv3712, ligase: weak evidence
- Rv0340, hypothetical protein: weak evidence
- Rv2581c, glyoxalase II: weak evidence
- Rv2960c, hypothetical protein: weak evidence
- vapB34, antitoxin VapB34: weak evidence
- Rv2638, hypothetical protein: weak evidence
- PE_PGRS33, PE-PGRS family protein PE_PGRS33: weak evidence
- Rv3479, transmembrane protein: weak evidence
- Rv0770, oxidoreductase: weak evidence
- Rv0775, hypothetical protein: weak evidence
- lspA, lipoprotein signal peptidase: weak evidence
- pstS2, phosphate ABC transporter substrate-binding lipoprotein PstS: weak evidence
- Rv2401, hypothetical protein: weak evidence
- Rv1120c, hypothetical protein: weak evidence
- disA, DNA integrity scanning protein DisA: weak evidence
- fbpB, diacylglycerol acyltransferase/mycolyltransferase Ag85B: weak evidence
- lpqD, lipoprotein LpqD: weak evidence
- fadB2, 3-hydroxybutyryl-CoA dehydrogenase: weak evidence
- fadB3, 3-hydroxybutyryl-CoA dehydrogenase FadB: weak evidence
- Rv0163, hypothetical protein: weak evidence
- Rv1459c, alpha-(1->6)-mannopyranosyltransferase: weak evidence
- lpqR, lipoprotein LpqR: weak evidence
- esxT, ESAT-6 like protein EsxT: weak evidence
- Rv1765c, hypothetical protein: weak evidence
- Rv2959c, rhamnosyl O-methyltransferase: weak evidence
- rpmA, 50S ribosomal protein L27: weak evidence
- treS, trehalose synthase/amylase TreS: weak evidence
- lpqX, lipoprotein LpqX: weak evidence
- mmpS3, membrane protein MmpS3: weak evidence
- lgt, prolipoprotein diacylglyceryl transferase: weak evidence
- oxyS, oxidative stress response regulatory protein OxyS: weak evidence
- phoH2, phosphate starvation-inducible protein PsiH: weak evidence
- PPE35, PPE family protein PPE35: weak evidence
- Rv2557, hypothetical protein: weak evidence
- Rv1725c, hypothetical protein: weak evidence
- Rv2558, hypothetical protein: weak evidence
- adk, adenylate kinase: weak evidence
- Rv2799, membrane protein: weak evidence
- Rv0885, hypothetical protein: weak evidence
- PE_PGRS43, PE-PGRS family protein PE_PGRS43: weak evidence
- ldtA, L,D-transpeptidase LdtA: weak evidence
- Rv3173c, TetR/Acr family transcriptional regulator: weak evidence
- tsnR, 23S rRNA methyltransferase TsnR: weak evidence
- Rv3915, peptidoglycan hydrolase: weak evidence
- Rv1624c, membrane protein: weak evidence
- Rv3282, hypothetical protein: weak evidence
- irtA, iron ABC transporter ATP-binding protein/permease IrtA: weak evidence
- Rv1669, hypothetical protein: weak evidence
- Rv2370c, hypothetical protein: weak evidence
- Rv1729c, S-adenosylmethionine-dependent methyltransferase: weak evidence
- Rv3355c, integral membrane protein: weak evidence
- Rv0955, integral membrane protein: weak evidence
- Rv1735c, membrane protein: weak evidence
- Rv0941c, hypothetical protein: weak evidence
- glnH, glutamine-binding lipoprotein GlnH: weak evidence
- Rv0810c, hypothetical protein: weak evidence
- Rv1770, hypothetical protein: weak evidence
- Rv1990A: weak evidence
- Rv3690, membrane protein: weak evidence
- blaR, sensor-transducer protein BlaR: weak evidence
- Rv2962c, PGL/p-HBAD biosynthesis rhamnosyltransferase: weak evidence
- Rv0812, amino acid aminotransferase: weak evidence
- lpqK, lipoprotein LpqK: weak evidence
- Rv2667, ATP-dependent protease ATP-binding subunit ClpC: weak evidence
- Rv3693, membrane protein: weak evidence
- Rv3835, hypothetical protein: weak evidence
- aftB, terminal beta-(1->2)-arabinofuranosyltransferase: weak evidence
- trpS, tryptophan--tRNA ligase: weak evidence
- Rv0226c, transmembrane protein: weak evidence
- Rv2668, alanine/valine-rich protein: weak evidence
- vapB13, antitoxin VapB13: weak evidence
- Rv1461, hypothetical protein: weak evidence
- Rv3493c, Mce associated protein: weak evidence
- mas, multifunctional mycocerosic acid synthase: weak evidence
- tsaD, O-sialoglycoprotein endopeptidase: weak evidence
- Rv0204c, transmembrane protein: weak evidence
- mazE3, antitoxin MazE3: weak evidence
- Rv2706c, hypothetical protein: weak evidence
- pssA, CDP-diacylglycerol--serine O-phosphatidyltransferase: weak evidence
- Rv2240c, hypothetical protein: weak evidence
- PE_PGRS37, PE-PGRS family protein PE_PGRS37: weak evidence
- Rv1864c, hypothetical protein: weak evidence
- Rv1490, membrane protein: weak evidence
- Rv1951c, hypothetical protein: weak evidence
- Rv0942, hypothetical protein: weak evidence
- ppe22, PPE family protein PPE22: weak evidence
- pyrD, dihydroorotate dehydrogenase: weak evidence
- pyrC, dihydroorotase: weak evidence
- Rv0585c, integral membrane protein: weak evidence
- Rv3174, short-chain dehydrogenase/reductase: weak evidence
- Rv2707, transmembrane alanine/leucine-rich protein: weak evidence
- pimF, glycosyltransferase: weak evidence
- Rv2559c, alanine/leucine/valine-rich protein: weak evidence
- Rv2271, hypothetical protein: weak evidence
- fucA, L-fuculose phosphate aldolase FucA: weak evidence
- rimI, ribosomal-protein-alanine acetyltransferase RimI: weak evidence
- fadB5, oxidoreductase FadB: weak evidence
- cobQ2, cobyric acid synthase CobQ: weak evidence
- Rv3796, hypothetical protein: weak evidence
- far, fatty-acid-CoA racemase: weak evidence
- ansA, L-aparaginase: weak evidence
- Rv3829c, dehydrogenase: weak evidence
- PE15, PE family protein PE15: weak evidence
- Rv1405c, methyltransferase: weak evidence
- esxU, ESAT-6 like protein EsxU: weak evidence
